Malonyl-CoA biosynthesis in Treponema denticola (strain ATCC 35405 / DSM 14222 / CIP 103919 / JCM 8153 / KCTC 15104)

Class: Lipid metabolism

Sub-pathway: malonyl-CoA from acetyl-CoA
Step 1 of 1: Acetyl-coenzyme A carboxylase carboxyl transferase subunit alpha, gene accA (TDE_0589), UniProt Q73Q55, EC 2.1.3.15
  N(6)-carboxybiotinyl-L-lysyl-[protein] + acetyl-CoA = N(6)-biotinyl-L-lysyl-[protein] + malonyl-CoA [RHEA:54728]
  Location: Cytoplasm
  Function: Component of the acetyl coenzyme A carboxylase (ACC) complex. First, biotin carboxylase catalyzes the carboxylation of biotin on its carrier protein (BCCP) and then the CO(2) group is transferred by the carboxyltransferase to acetyl-CoA to form malonyl-CoA.
  Evidence for the pathway: by sequence model
Step 1 of 1: Acetyl-coenzyme A carboxylase carboxyl transferase subunit beta, gene accD (TDE_0590), UniProt Q73Q54, EC 2.1.3.15
  N(6)-carboxybiotinyl-L-lysyl-[protein] + acetyl-CoA = N(6)-biotinyl-L-lysyl-[protein] + malonyl-CoA [RHEA:54728]
  Cofactors: Zn(2+)
  Location: Cytoplasm
  Function: Component of the acetyl coenzyme A carboxylase (ACC) complex. Biotin carboxylase (BC) catalyzes the carboxylation of biotin on its carrier protein (BCCP) and then the CO(2) group is transferred by the transcarboxylase to acetyl-CoA to form malonyl-CoA.
  Evidence for the pathway: by sequence model
